Overview of the IL (interleukin)-6 classical and trans-signaling pathways and their potential role in abdominal aortic aneurysm (AAA) growth
Interleukin-6 Receptor Signaling and Abdominal Aortic Aneurysm Growth Rates. Ellie Paige, et al. Circ Genom Precis Med. 2019 Feb;12(2):e002413-e002413. PMC6383754, F6

Overview of the IL (interleukin)-6 classical and trans-signaling pathways and their potential role in abdominal aortic aneurysm (AAA) growth. A, In classical IL-6 signaling (left), the binding of the cytokine IL-6 to the mIL-6R (membrane-bound IL-6 receptor) leads to the dimerization of its coreceptor gp130, and subsequently, triggers downstream signaling in a restricted subset of cells. In IL-6 trans-signaling (right), IL-6 forms a complex with sIL-6R (soluble IL-6 receptor) that can stimulate cells expressing gp130 even in the absence of mIL-6R. The minor allele of a functional variant in the IL6R gene, Asp358Ala (rs2228145 A>C) results in more efficient proteolytic cleavage of mIL-6R, thereby reducing levels of mIL-6R and classical IL-6 signaling but potentially increasing trans-signaling. B, In mouse models of AAA, the blockage of both the classical and trans-signaling pathways with anti-IL-6R (ie, MR16-1, the animal-equivalent of tocilizumab) did not have a conclusive effect on the time to aneurysm rupture. C, Specific blockage of the trans-signaling pathway with sgp130 resulted in improved survival rates in mouse models of AAA.

Candidate Homo sapiens genes, from OCR of the figure and alias matching: IL6ST, IL6, LRPPRC, APP, AAAS, AAA1
